MNXR151411: biphenyl-2,3-diol:oxygen 1,2-oxidoreductase (decyclizing)

Reaction: biphenyl-2,3-diol + O2 = 2-Hydroxy-6-oxo-6-phenylhexa-2,4-dienoate
Mass and charge balanced.
Compounds:
- biphenyl-2,3-diol (MNXM1143; chebi:16205), C12H10O2, charge 0, SMILES OC1=CC=CC(C2=CC=CC=C2)=C1O
- O2 (MNXM735438; chebi:15379), O2, charge 0, SMILES O=O
- 2-Hydroxy-6-oxo-6-phenylhexa-2,4-dienoate (MNXM1371070; keggC:C01273), C12H10O4, charge 0, SMILES O=C(/C=C\C=C(/O)C(=O)O)C1=CC=CC=C1
EC numbers: 1.13.11.39 (biphenyl-2,3-diol 1,2-dioxygenase)

The same reaction in each source database:
- KEGG R03462 (biphenyl-2,3-diol:oxygen 1,2-oxidoreductase (decyclizing)): Biphenyl-2,3-diol + Oxygen <=> 2-Hydroxy-6-oxo-6-phenylhexa-2,4-dienoate
